sodium arsenite (part 41 of 66)
Homo sapiens, Comparative Toxicogenomics Database, MeSH C017947

- [sodium arsenite results in increased abundance of Arsenic] which results in increased expression of SCAF11 mRNA (PMID 39836092)
- sodium arsenite promotes the reaction [SCAF4 protein binds to Ribonucleotides] (PMID 30528433)
- [[sodium arsenite results in increased abundance of Arsenic] co-treated with [manganese chloride results in increased abundance of Manganese]] results in increased expression of SCARF2 mRNA (PMID 39836092)
- [[sodium arsenite results in increased abundance of Arsenic] co-treated with [manganese chloride results in increased abundance of Manganese]] results in decreased expression of SCCPDH mRNA (PMID 39836092)
- [sodium arsenite results in increased abundance of Arsenic] which results in decreased expression of SCCPDH mRNA (PMID 39836092)
- [sodium arsenite co-treated with lead acetate] results in decreased expression of SCD protein (PMID 38072110)
- [sodium arsenite results in increased abundance of Arsenic] which results in decreased expression of SCD mRNA (PMID 39836092)
- [sodium arsenite results in increased abundance of Arsenic] which results in increased expression of SCD5 mRNA (PMID 39836092)
- [sodium arsenite results in increased abundance of Arsenic] which results in increased expression of SCFD2 mRNA (PMID 39836092)
- sodium arsenite results in decreased expression of and affects the splicing of SCN9A mRNA (PMID 25879800)
- [[sodium arsenite results in increased abundance of Arsenic] co-treated with [manganese chloride results in increased abundance of Manganese]] results in decreased expression of SCN9A mRNA (PMID 39836092)
- [sodium arsenite results in increased abundance of Arsenic] which results in decreased expression of SCN9A mRNA (PMID 39836092)
- [[sodium arsenite results in increased abundance of Arsenic] co-treated with [manganese chloride results in increased abundance of Manganese]] results in increased expression of SCOC mRNA (PMID 39836092)
- [[sodium arsenite results in increased abundance of Arsenic] co-treated with [manganese chloride results in increased abundance of Manganese]] results in decreased expression of SCRN2 mRNA (PMID 39836092)
- [[sodium arsenite results in increased abundance of Arsenic] co-treated with [manganese chloride results in increased abundance of Manganese]] results in increased expression of SCYL2 mRNA (PMID 39836092)
- [sodium arsenite results in increased abundance of Arsenic] which results in decreased expression of SCYL3 mRNA (PMID 39836092)
- sodium arsenite results in decreased expression of and affects the splicing of SDC2 mRNA (PMID 25879800)
- [[sodium arsenite results in increased abundance of Arsenic] co-treated with [manganese chloride results in increased abundance of Manganese]] results in decreased expression of SDC2 mRNA (PMID 39836092)
- [sodium arsenite results in increased abundance of Arsenic] which results in decreased expression of SDC2 mRNA (PMID 39836092)
- [sodium arsenite results in increased abundance of Arsenic] which results in increased expression of SDC3 mRNA (PMID 39836092)
- [sodium arsenite results in increased abundance of Arsenic] which results in increased expression of SDCBP mRNA (PMID 39836092)
- [sodium arsenite results in increased abundance of Arsenic] which results in increased expression of SDE2 mRNA (PMID 39836092)
- ML-265 inhibits the reaction [sodium arsenite results in decreased expression of SDHA protein] (PMID 38977090)
- SDHA protein affects the susceptibility to sodium arsenite (PMID 38977090)
- [sodium arsenite results in increased abundance of arsenite] which results in decreased expression of SDR16C5 mRNA (PMID 32076005)
- [sodium arsenite co-treated with Tretinoin] results in increased expression of SDR39U1 protein (PMID 39571964)
- [sodium arsenite results in increased abundance of arsenite] which results in decreased expression of SDR9C7 mRNA (PMID 32076005)
- [[sodium arsenite results in increased abundance of Arsenic] co-treated with [manganese chloride results in increased abundance of Manganese]] results in increased expression of SEC22B mRNA (PMID 39836092)
- [sodium arsenite results in increased abundance of Arsenic] which results in increased expression of SEC22B mRNA (PMID 39836092)
- sodium arsenite results in decreased expression of and affects the splicing of SEC22C mRNA (PMID 25879800)
- [[sodium arsenite results in increased abundance of Arsenic] co-treated with [manganese chloride results in increased abundance of Manganese]] results in increased expression of SEC23IP mRNA (PMID 39836092)
- [sodium arsenite results in increased abundance of Arsenic] which results in increased expression of SEC23IP mRNA (PMID 39836092)
- [[sodium arsenite results in increased abundance of Arsenic] co-treated with [manganese chloride results in increased abundance of Manganese]] results in increased expression of SEC24A mRNA (PMID 39836092)
- [sodium arsenite results in increased abundance of Arsenic] which results in decreased expression of SEC24C mRNA (PMID 39836092)
- [[sodium arsenite results in increased abundance of Arsenic] co-treated with [manganese chloride results in increased abundance of Manganese]] results in increased expression of SEC62 mRNA (PMID 39836092)
- [sodium arsenite results in increased abundance of Arsenic] which results in increased expression of SEC62 mRNA (PMID 39836092)
- [sodium arsenite results in increased abundance of Arsenic] which results in increased expression of SEC63 mRNA (PMID 39836092)
- [sodium arsenite results in increased abundance of Arsenic] which results in decreased expression of SECISBP2 mRNA (PMID 39836092)
- [[sodium arsenite results in increased abundance of Arsenic] co-treated with [manganese chloride results in increased abundance of Manganese]] results in increased expression of SEL1L3 mRNA (PMID 39836092)
- [sodium arsenite results in increased abundance of Arsenic] which results in increased expression of SEL1L3 mRNA (PMID 39836092)
- Enalapril inhibits the reaction [sodium arsenite results in increased expression of SELE protein] (PMID 28973481)
- Valsartan inhibits the reaction [sodium arsenite results in increased expression of SELE protein] (PMID 28973481)
- XBP1 affects the reaction [sodium arsenite results in increased expression of SELE protein] (PMID 28973481)
- [[sodium arsenite results in increased abundance of Arsenic] co-treated with [manganese chloride results in increased abundance of Manganese]] results in increased expression of SELENOI mRNA (PMID 39836092)
- [sodium arsenite results in increased abundance of Arsenic] which results in increased expression of SELENOI mRNA (PMID 39836092)
- [[sodium arsenite results in increased abundance of Arsenic] co-treated with [manganese chloride results in increased abundance of Manganese]] results in increased expression of SELENOK mRNA (PMID 39836092)
- [sodium arsenite results in increased abundance of Arsenic] which results in increased expression of SELENOK mRNA (PMID 39836092)
- [[sodium arsenite results in increased abundance of Arsenic] co-treated with [manganese chloride results in increased abundance of Manganese]] results in decreased expression of SELENON mRNA (PMID 39836092)
- [sodium arsenite results in increased abundance of Arsenic] which results in decreased expression of SELENON mRNA (PMID 39836092)
- [Sodium Selenite co-treated with sodium arsenite] results in decreased expression of SELENOP protein (PMID 24535192)
- [[sodium arsenite results in increased abundance of Arsenic] co-treated with [manganese chloride results in increased abundance of Manganese]] results in increased expression of SELENOS mRNA (PMID 39836092)
- [[sodium arsenite results in increased abundance of Arsenic] co-treated with [manganese chloride results in increased abundance of Manganese]] results in decreased expression of SELENOW mRNA (PMID 39836092)
- [sodium arsenite results in increased abundance of Arsenic] which results in decreased expression of SELENOW mRNA (PMID 39836092)
- [Glucose results in increased susceptibility to sodium arsenite] which results in increased expression of SELP protein (PMID 28264687)
- [sodium arsenite results in increased abundance of Arsenic] which results in decreased expression of SEMA3A mRNA (PMID 39836092)
- sodium arsenite results in increased expression of and affects the splicing of SEMA3A mRNA (PMID 25879800)
- [[sodium arsenite results in increased abundance of Arsenic] co-treated with [manganese chloride results in increased abundance of Manganese]] results in decreased expression of SEMA3C mRNA (PMID 39836092)
- [[sodium arsenite results in increased abundance of Arsenic] co-treated with [manganese chloride results in increased abundance of Manganese]] results in decreased expression of SEMA3D mRNA (PMID 39836092)
- [sodium arsenite results in increased abundance of Arsenic] which results in decreased expression of SEMA3D mRNA (PMID 39836092)
- sodium arsenite results in decreased expression of and affects the splicing of SEMA4B mRNA (PMID 25879800)
- [[sodium arsenite results in increased abundance of Arsenic] co-treated with [manganese chloride results in increased abundance of Manganese]] results in increased expression of SEMA4C mRNA (PMID 39836092)
- [[sodium arsenite results in increased abundance of Arsenic] co-treated with [manganese chloride results in increased abundance of Manganese]] results in decreased expression of SEMA5A mRNA (PMID 39836092)
- [sodium arsenite results in increased abundance of Arsenic] which results in decreased expression of SEMA5A mRNA (PMID 39836092)
- sodium arsenite results in decreased expression of and affects the splicing of SEMA6A mRNA (PMID 25879800)
- [[sodium arsenite results in increased abundance of Arsenic] co-treated with [manganese chloride results in increased abundance of Manganese]] results in decreased expression of SEMA6B mRNA (PMID 39836092)
- [[sodium arsenite results in increased abundance of Arsenic] co-treated with [manganese chloride results in increased abundance of Manganese]] results in decreased expression of SENP7 mRNA (PMID 39836092)
- [sodium arsenite results in increased abundance of Arsenic] which results in decreased expression of SENP7 mRNA (PMID 39836092)
- [sodium arsenite results in increased abundance of Arsenic] which results in decreased expression of SEPHS1 mRNA (PMID 39836092)
- [sodium arsenite results in increased abundance of Arsenic] which results in increased expression of SEPHS2 mRNA (PMID 39836092)
- [sodium arsenite results in increased abundance of Arsenic] which results in decreased expression of SEPTIN10 mRNA (PMID 39836092)
- [[sodium arsenite results in increased abundance of Arsenic] co-treated with [manganese chloride results in increased abundance of Manganese]] results in decreased expression of SEPTIN14P20 mRNA (PMID 39836092)
- [sodium arsenite results in increased abundance of Arsenic] which results in decreased expression of SEPTIN4 mRNA (PMID 39836092)
- sodium arsenite inhibits the reaction [SERBP1 protein binds to Ribonucleotides] (PMID 30528433)
- [[sodium arsenite results in increased abundance of Arsenic] co-treated with [manganese chloride results in increased abundance of Manganese]] results in decreased expression of SERGEF mRNA (PMID 39836092)
- [sodium arsenite results in increased abundance of Arsenic] which results in increased expression of SERINC1 mRNA (PMID 39836092)
- [[sodium arsenite results in increased abundance of Arsenic] co-treated with [manganese chloride results in increased abundance of Manganese]] results in increased expression of SERP1 mRNA (PMID 39836092)
- [[sodium arsenite results in increased abundance of Arsenic] co-treated with [manganese chloride results in increased abundance of Manganese]] results in decreased expression of SERPINB1 mRNA (PMID 39836092)
- [sodium arsenite results in increased abundance of Arsenic] which results in decreased expression of SERPINB1 mRNA (PMID 39836092)
- [[sodium arsenite results in increased abundance of Arsenic] co-treated with [manganese chloride results in increased abundance of Manganese]] results in decreased expression of SERPINB6 mRNA (PMID 39836092)
- [sodium arsenite results in increased abundance of Arsenic] which results in decreased expression of SERPINB6 mRNA (PMID 39836092)
- [[sodium arsenite results in increased abundance of Arsenic] co-treated with [manganese chloride results in increased abundance of Manganese]] results in increased expression of SERPINB8 mRNA (PMID 39836092)
- [sodium arsenite results in increased abundance of Arsenic] which results in increased expression of SERPINB8 mRNA (PMID 39836092)
- Oxygen deficiency inhibits the reaction [sodium arsenite results in increased expression of SERPINE1 protein] (PMID 27286880)
- [sodium arsenite co-treated with Tetradecanoylphorbol Acetate] results in increased secretion of SERPINE1 protein (PMID 35001170)
- sodium arsenite inhibits the reaction [Oxygen deficiency results in increased expression of SERPINE1 protein] (PMID 27286880)
- [[sodium arsenite results in increased abundance of Arsenic] co-treated with [manganese chloride results in increased abundance of Manganese]] results in increased expression of SERPINE1 mRNA (PMID 39836092)
- [sodium arsenite results in increased abundance of Arsenic] which results in increased expression of SERPINE1 mRNA (PMID 39836092)
- [sodium arsenite results in increased abundance of arsenite] which results in increased expression of SERPINE1 mRNA (PMID 32076005)
- [[sodium arsenite results in increased abundance of Arsenic] co-treated with [manganese chloride results in increased abundance of Manganese]] results in decreased expression of SERPINF1 mRNA (PMID 39836092)
- [sodium arsenite results in increased abundance of Arsenic] which results in decreased expression of SERPINF1 mRNA (PMID 39836092)
- [sodium arsenite co-treated with lead acetate] results in decreased expression of SERPING1 protein (PMID 38072110)
- [sodium arsenite co-treated with lead acetate] results in increased expression of SERPINH1 protein (PMID 38072110)
- [sodium arsenite co-treated with Tretinoin] results in increased expression of SERPINH1 protein (PMID 39571964)
- [[sodium arsenite results in increased abundance of Arsenic] co-treated with [manganese chloride results in increased abundance of Manganese]] results in increased expression of SERTAD1 mRNA (PMID 39836092)
- [sodium arsenite results in increased abundance of Arsenic] which results in increased expression of SERTAD1 mRNA (PMID 39836092)
- [[sodium arsenite results in increased abundance of Arsenic] co-treated with [manganese chloride results in increased abundance of Manganese]] results in increased expression of SERTAD2 mRNA (PMID 39836092)
- [sodium arsenite results in increased abundance of Arsenic] which results in increased expression of SERTAD2 mRNA (PMID 39836092)
- pifithrin inhibits the reaction [sodium arsenite results in increased expression of SESN1 mRNA] (PMID 26148435)
- sodium arsenite promotes the reaction [TP53 protein binds to SESN1 promoter] (PMID 26148435)
- SESN2 protein affects the reaction [sodium arsenite results in increased phosphorylation of ULK1 protein] (PMID 38477077)
- [[sodium arsenite results in increased abundance of Arsenic] co-treated with [manganese chloride results in increased abundance of Manganese]] results in increased expression of SESN2 mRNA (PMID 39836092)
- [sodium arsenite results in increased abundance of Arsenic] which results in increased expression of SETD1A mRNA (PMID 39836092)
- [sodium arsenite results in increased abundance of Arsenic] which results in decreased expression of SETD1B mRNA (PMID 39836092)
- [[sodium arsenite results in increased abundance of Arsenic] co-treated with [manganese chloride results in increased abundance of Manganese]] results in decreased expression of SETD4 mRNA (PMID 39836092)
- [sodium arsenite results in increased abundance of Arsenic] which results in decreased expression of SETD4 mRNA (PMID 39836092)
- [sodium arsenite results in increased abundance of Arsenic] which results in increased expression of SETD6 mRNA (PMID 39836092)
- [[sodium arsenite results in increased abundance of Arsenic] co-treated with [manganese chloride results in increased abundance of Manganese]] results in increased expression of SETD7 mRNA (PMID 39836092)
- [sodium arsenite results in increased abundance of Arsenic] which results in increased expression of SETD7 mRNA (PMID 39836092)
- [[sodium arsenite results in increased abundance of Arsenic] co-treated with [manganese chloride results in increased abundance of Manganese]] results in increased expression of SETSIP mRNA (PMID 39836092)
- [sodium arsenite results in increased abundance of Arsenic] which results in increased expression of SETSIP mRNA (PMID 39836092)
- [sodium arsenite results in increased abundance of Arsenic] which results in increased expression of SF3A1 mRNA (PMID 39836092)
- [sodium arsenite results in increased abundance of Arsenic] which results in increased expression of SF3A3 mRNA (PMID 39836092)
- [[sodium arsenite results in increased abundance of Arsenic] co-treated with [manganese chloride results in increased abundance of Manganese]] results in increased expression of SF3B1 mRNA (PMID 39836092)
- [sodium arsenite results in increased abundance of Arsenic] which results in decreased expression of SF3B3 mRNA (PMID 39836092)
- [[sodium arsenite results in increased abundance of Arsenic] co-treated with [manganese chloride results in increased abundance of Manganese]] results in decreased expression of SFI1 mRNA (PMID 39836092)
- [[sodium arsenite results in increased abundance of Arsenic] co-treated with [manganese chloride results in increased abundance of Manganese]] results in decreased expression of SFMBT2 mRNA (PMID 39836092)
- [sodium arsenite results in increased abundance of Arsenic] which results in decreased expression of SFMBT2 mRNA (PMID 39836092)
- [[sodium arsenite results in increased abundance of Arsenic] co-treated with [manganese chloride results in increased abundance of Manganese]] results in decreased expression of SFPQ mRNA (PMID 39836092)
- [sodium arsenite results in increased abundance of Arsenic] which results in decreased expression of SFPQ mRNA (PMID 39836092)
- [sodium arsenite results in increased abundance of Arsenic] which results in increased expression of SFXN1 mRNA (PMID 39836092)
- [[sodium arsenite results in increased abundance of Arsenic] co-treated with [manganese chloride results in increased abundance of Manganese]] results in decreased expression of SFXN2 mRNA (PMID 39836092)
- [sodium arsenite results in increased abundance of Arsenic] which results in decreased expression of SFXN2 mRNA (PMID 39836092)
- [[sodium arsenite results in increased abundance of Arsenic] co-treated with [manganese chloride results in increased abundance of Manganese]] results in decreased expression of SFXN3 mRNA (PMID 39836092)
- [sodium arsenite results in increased abundance of Arsenic] which results in decreased expression of SFXN3 mRNA (PMID 39836092)
- [[sodium arsenite results in increased abundance of Arsenic] co-treated with [manganese chloride results in increased abundance of Manganese]] results in increased expression of SFXN4 mRNA (PMID 39836092)
- [sodium arsenite results in increased abundance of Arsenic] which results in increased expression of SFXN4 mRNA (PMID 39836092)
- [sodium arsenite results in increased abundance of Arsenic] which results in increased expression of SFXN5 mRNA (PMID 39836092)
- [sodium arsenite results in increased abundance of Arsenic] which results in decreased expression of SGCE mRNA (PMID 39836092)
- [sodium arsenite co-treated with Cadmium Chloride co-treated with chromic oxide co-treated with chromous chloride co-treated with lead acetate] results in decreased expression of SGK1 mRNA (PMID 12634122)
- [[sodium arsenite results in increased abundance of Arsenic] co-treated with [manganese chloride results in increased abundance of Manganese]] results in decreased expression of SGK3 mRNA (PMID 39836092)
- [[sodium arsenite results in increased abundance of Arsenic] co-treated with [manganese chloride results in increased abundance of Manganese]] results in increased expression of SGMS2 mRNA (PMID 39836092)
- [sodium arsenite results in increased abundance of Arsenic] which results in increased expression of SGSH mRNA (PMID 39836092)
- [sodium arsenite results in increased abundance of Arsenic] which results in decreased expression of SGSM3 mRNA (PMID 39836092)
- [[sodium arsenite results in increased abundance of Arsenic] co-treated with [manganese chloride results in increased abundance of Manganese]] results in increased expression of SGTB mRNA (PMID 39836092)
- [sodium arsenite results in increased abundance of Arsenic] which results in increased expression of SGTB mRNA (PMID 39836092)
- [sodium arsenite results in increased abundance of Arsenic] which results in decreased expression of SH2D4A mRNA (PMID 39836092)
- sodium arsenite results in increased expression of and affects the splicing of SH3GL2 mRNA (PMID 25879800)
- [[sodium arsenite results in increased abundance of Arsenic] co-treated with [manganese chloride results in increased abundance of Manganese]] results in decreased expression of SH3PXD2B mRNA (PMID 39836092)
- [sodium arsenite results in increased abundance of Arsenic] which results in decreased expression of SH3PXD2B mRNA (PMID 39836092)
- [[sodium arsenite results in increased abundance of Arsenic] co-treated with [manganese chloride results in increased abundance of Manganese]] results in increased expression of SH3RF1 mRNA (PMID 39836092)
- [sodium arsenite results in increased abundance of Arsenic] which results in increased expression of SH3RF1 mRNA (PMID 39836092)
- [sodium arsenite results in increased abundance of Arsenic] which results in increased expression of SHARPIN mRNA (PMID 39836092)
- Acetylcysteine inhibits the reaction [sodium arsenite results in increased expression of and results in increased phosphorylation of SHC1 protein] (PMID 33360347)
- Folic Acid inhibits the reaction [sodium arsenite results in increased expression of and results in increased phosphorylation of SHC1 protein] (PMID 33360347)
- Folic Acid inhibits the reaction [sodium arsenite results in increased expression of SHC1 protein] (PMID 26537450)
- SHC1 protein inhibits the reaction [sodium arsenite results in decreased expression of SIRT1 protein] (PMID 33360347)
- SHC1 protein inhibits the reaction [sodium arsenite results in decreased expression of SP1 protein] (PMID 33360347)
- SIRT1 protein inhibits the reaction [sodium arsenite results in increased expression of SHC1 protein] (PMID 33360347)
- sodium arsenite inhibits the reaction [SIRT1 protein binds to SHC1 promoter] (PMID 33360347)
- [sodium arsenite results in increased abundance of Arsenic] which affects the splicing of SHC1 mRNA (PMID 35072517)
- sodium arsenite results in increased expression of and results in increased phosphorylation of SHC1 protein (PMID 33360347)
- SP1 protein inhibits the reaction [sodium arsenite results in increased expression of SHC1 protein] (PMID 33360347)
- sodium arsenite results in decreased expression of and affects the splicing of SHC3 mRNA (PMID 25879800)
- sodium arsenite results in decreased expression of and affects the splicing of SHC4 mRNA (PMID 25879800)
- [[sodium arsenite results in increased abundance of Arsenic] co-treated with [manganese chloride results in increased abundance of Manganese]] results in decreased expression of SHISAL1 mRNA (PMID 39836092)
- [sodium arsenite results in increased abundance of Arsenic] which results in decreased expression of SHISAL1 mRNA (PMID 39836092)
- [[sodium arsenite results in increased abundance of Arsenic] co-treated with [manganese chloride results in increased abundance of Manganese]] results in decreased expression of SHLD2 mRNA (PMID 39836092)
- [sodium arsenite results in increased abundance of Arsenic] which results in increased expression of SHQ1 mRNA (PMID 39836092)
- sodium arsenite results in decreased expression of and affects the splicing of SIDT1 mRNA (PMID 25879800)
- [[sodium arsenite results in increased abundance of Arsenic] co-treated with [manganese chloride results in increased abundance of Manganese]] results in increased expression of SIGLEC1 mRNA (PMID 39836092)
- [sodium arsenite results in increased abundance of Arsenic] which results in increased expression of SIGLEC1 mRNA (PMID 39836092)
- [sodium arsenite results in increased abundance of Arsenic] which results in increased expression of SIKE1 mRNA (PMID 39836092)
- [sodium arsenite results in increased abundance of Arsenic] which results in decreased expression of SIM1 mRNA (PMID 39836092)
- [sodium arsenite results in increased abundance of Arsenic] which results in increased expression of SIM2 mRNA (PMID 39836092)
- [sodium arsenite results in increased abundance of Arsenic] which results in decreased expression of SIPA1L1 mRNA (PMID 39836092)
- Acetylcysteine inhibits the reaction [sodium arsenite results in decreased expression of SIRT1 protein] (PMID 33360347)
- Folic Acid inhibits the reaction [sodium arsenite results in decreased expression of SIRT1 protein] (PMID 33360347)
- SIRT1 protein inhibits the reaction [sodium arsenite results in decreased expression of SP1 protein] (PMID 33360347)
- sodium arsenite inhibits the reaction [SP1 protein binds to SIRT1 promoter] (PMID 33360347)
- [sodium arsenite results in increased abundance of Arsenic] which results in decreased expression of SIRT1 mRNA (PMID 36669534)
- [sodium arsenite results in increased abundance of Arsenic] which results in decreased expression of SIRT1 protein (PMID 36669534)
- SP1 protein affects the reaction [sodium arsenite results in decreased expression of SIRT1 protein] (PMID 33360347)
- Vitamin K 3 inhibits the reaction [sodium arsenite results in decreased degradation of SIRT1 mRNA] (PMID 24106086)
- [sodium arsenite results in increased abundance of Arsenic] which results in decreased expression of SIRT2 mRNA (PMID 39836092)
- [[sodium arsenite results in increased abundance of Arsenic] co-treated with [manganese chloride results in increased abundance of Manganese]] results in increased expression of SIX4 mRNA (PMID 39836092)
- [sodium arsenite results in increased abundance of Arsenic] which results in increased expression of SIX4 mRNA (PMID 39836092)
- [sodium arsenite co-treated with Tretinoin] results in decreased expression of SLAIN2 protein (PMID 39571964)
- Azacitidine inhibits the reaction [sodium arsenite results in decreased expression of SLBP mRNA] (PMID 25266719)
- benzyloxycarbonylleucyl-leucyl-leucine aldehyde inhibits the reaction [sodium arsenite results in decreased expression of SLBP protein] (PMID 25266719)
- Butyric Acid inhibits the reaction [sodium arsenite results in decreased expression of SLBP mRNA] (PMID 25266719)
- [sodium arsenite results in increased abundance of Arsenic] which results in decreased expression of SLC11A2 mRNA (PMID 39836092)
- [sodium arsenite results in increased abundance of Arsenic] which results in decreased expression of SLC12A2 mRNA (PMID 39836092)
- [[sodium arsenite results in increased abundance of Arsenic] co-treated with [manganese chloride results in increased abundance of Manganese]] results in decreased expression of SLC12A4 mRNA (PMID 39836092)
- [sodium arsenite results in increased abundance of Arsenic] which results in decreased expression of SLC12A4 mRNA (PMID 39836092)
- [[sodium arsenite results in increased abundance of Arsenic] co-treated with [manganese chloride results in increased abundance of Manganese]] results in decreased expression of SLC12A6 mRNA (PMID 39836092)
- [[sodium arsenite results in increased abundance of Arsenic] co-treated with [manganese chloride results in increased abundance of Manganese]] results in increased expression of SLC16A1 mRNA (PMID 39836092)
- [sodium arsenite results in increased abundance of Arsenic] which results in increased expression of SLC16A1 mRNA (PMID 39836092)
- [sodium arsenite results in increased abundance of Arsenic] which results in decreased expression of SLC16A13 mRNA (PMID 39836092)
- [[sodium arsenite results in increased abundance of Arsenic] co-treated with [manganese chloride results in increased abundance of Manganese]] results in increased expression of SLC16A14 mRNA (PMID 39836092)
- [sodium arsenite results in increased abundance of Arsenic] which results in increased expression of SLC16A14 mRNA (PMID 39836092)
- [[sodium arsenite results in increased abundance of Arsenic] co-treated with [manganese chloride results in increased abundance of Manganese]] results in increased expression of SLC16A2 mRNA (PMID 39836092)
- [sodium arsenite results in increased abundance of Arsenic] which results in decreased expression of SLC16A7 mRNA (PMID 39836092)
- [[sodium arsenite results in increased abundance of Arsenic] co-treated with [manganese chloride results in increased abundance of Manganese]] results in increased expression of SLC16A9 mRNA (PMID 39836092)
- [sodium arsenite results in increased abundance of Arsenic] which results in increased expression of SLC16A9 mRNA (PMID 39836092)
- [[sodium arsenite results in increased abundance of Arsenic] co-treated with [manganese chloride results in increased abundance of Manganese]] results in increased expression of SLC19A2 mRNA (PMID 39836092)
- [sodium arsenite results in increased abundance of Arsenic] which results in increased expression of SLC19A2 mRNA (PMID 39836092)
- SLC1A5 promotes the reaction [sodium arsenite results in increased expression of SOX2 protein] (PMID 37393816)
- [[sodium arsenite results in increased abundance of Arsenic] co-treated with [manganese chloride results in increased abundance of Manganese]] results in increased expression of SLC1A5 mRNA (PMID 39836092)
